Homoserine
Mus musculus, Comparative Toxicogenomics Database, MeSH D006714

Effects on cell and tissue processes:
- [[Vehicle Emissions results in increased abundance of Particulate Matter] which affects amino acid metabolic process] which results in increased abundance of Homoserine, in Myocytes, Cardiac, Cell Line (PMID 36246901)
